MNXR186288: reaction in the MetaNetX namespace

Reaction: 24Z-ethylidene-cholest-5-en-3beta,22S-diol (MNXM13511) + Flavin (MNXM729101) + H2O (WATER) = Reduced flavin (MNXM728242) + O2 (MNXM735438) + isofucosterol (MNXM737160)
Not balanced or not checked.
Compounds:
- 24Z-ethylidene-cholest-5-en-3beta,22S-diol (MNXM13511; chebi:173031), C29H48O2, charge 0, SMILES C/C=C(/C[C@H](O)[C@@H](C)[C@H]1CC[C@H]2[C@@H]3CC=C4C[C@@H](O)CC[C@]4(C)[C@H]3CC[C@]12C)C(C)C
- Flavin (MNXM729101; seedM:cpd11630), C12H9N4O2*, charge 0, SMILES [*]N1C2=CC(C)=C(C)C=C2N=C2C(=O)NC(=O)N=C21
- H2O (WATER; mnx:WATER), H2O, charge 0, SMILES [H]O[H]
- Reduced flavin (MNXM728242; seedM:cpd21035), C12H11N4O2*, charge 0, SMILES [*]N1C2=CC(C)=C(C)C=C2NC2C(=O)NC(=O)N=C21
- O2 (MNXM735438; chebi:15379), O2, charge 0, SMILES O=O
- isofucosterol (MNXM737160; chebi:28604), C29H48O, charge 0, SMILES C/C=C(/CC[C@@H](C)[C@H]1CC[C@H]2[C@@H]3CC=C4C[C@@H](O)CC[C@]4(C)[C@H]3CC[C@]12C)C(C)C

The same reaction in each source database:
- ModelSEED rxn45408: O2 + delta5-Avenasterol + Reduced flavin = H2O + H+ + Flavin + (22alpha)-hydroxy-isofucosterol
